Tumor repopulation during cancer radiotherapy
Molecular mechanisms involved in tumor repopulation after radiotherapy. Wooi-Loon Ng, et al. Transl Cancer Res. 2013 Oct 1;2(5):442-448. PMC4293635, Figure 2

The “phoenix rising” pathway of cell death-mediated stimulation of tumor repopulation during cancer radiotherapy (adapted from reference 26).
